OSBPL1A, oxysterol binding protein-like 1A (Homo sapiens)
=========================================================

Lipid-related gene in the LIPID MAPS Proteome Database (LMP006802). Gene ID 114876. UniProt Q9BXW6.

Synonyms: ORP-1; ORP1; OSBPL1B
Map Location: 18q11.1
Summary: This gene encodes a member of the oxysterol-binding protein (OSBP) family, a group of intracellular lipid receptors. Most members contain an N-terminal pleckstrin homology domain and a highly conserved C-terminal OSBP-like sterol-binding domain, although some members contain only the sterol-binding domain. Transcript variants derived from alternative promoter usage and/or alternative splicing exist; they encode different isoforms. [provided by RefSeq, Jul 2008]
Similarity: Belongs to the OSBP family.
Reactome pathways: Adaptive Immune System; Immune System; MHC class II antigen presentation
GO process: lipid transport (IEA)
Domains: Oxysterol-binding protein; Oxysterol-binding protein, conserved site